Crosstalk between the coagulation cascade and autophagy on tumor-associated endothelial cells
Deciphering the Role of the Coagulation Cascade and Autophagy in Cancer-Related Thrombosis and Metastasis. Charlotte Nicole Hill, et al. Front Oncol. 2020;10:605314. PMC7750537, F6

Crosstalk between the coagulation cascade and autophagy on tumor-associated endothelial cells. Thrombin-induced endothelial hyperpermeability and endothelial secretion of thrombosis-promoting factors are dependent on autophagy. Activation of the coagulation cascade and PAR1 induces an increase in intracellular Ca+2, which allows activation of AMPK by CaMKKB. Thus, the activation of AMPK induced by PARs could induce autophagy. Disassembly and degradation of VE-cadherin and the formation of actin stress fibers promoted by thrombin through autophagy could allow endothelial hyperpermeability. The secretion of vWF and P-selectin is mediated by the secretory pathway autophagy. Autophagosomes contain vWF and allow its release from endothelial cells. The secretion of vWF and P-selectin stimulated by ox-LDL is mediated by the inhibition of Sirt1/FoxO1 signaling by preventing fusion of autophagosome with lysosome. These factors allow adhesion of cancer cells and platelets to the endothelium, thus promoting cancer-related thrombosis and metastasis. FVII, factor VII; FX, factor X; FXa, factor X activated; TF, tissue factor; PAR1, protease-activated receptor 1; TRPC, transient receptor potential canonical; PLC, phospholipase C; PKC, protein kinase C; CaMKKB, calcium/calmodulin-dependent protein kinase kinase B; AMPK, AMP-activated protein kinase; mTORC1, mammalian target of rapamycin complex 1; VE-cadherin, vascular endothelial cadherin; vWF, von Willebrand factor; WBP, Weibel-Palade bodies; Sirt1, sirtuin 1; FoxO1, forkhead box protein O1; ox-LDL, oxidized low-density lipoprotein.

Possible Homo sapiens genes, matched automatically to the figure's text: FOXO1, CDH5, BECN1, ATG14
